XIAP: pathway-derived functional interactions
Reactome functional interaction network. Organism: Homo sapiens.

XIAP acts on [activation, shared input] TAB1, TAB2.
XIAP acts on [activation] CASPASE-9C.
XIAP acts on [catalysis, shared input] RPS27A, UBA52, UBB, UBC.
XIAP acts on [catalysis] PTEN.
XIAP acts on and is inhibited (-) by [activation, inhibition, same complex, shared input] MAP3K7.
XIAP acts on and is inhibited (-) by [activation, inhibition] SMAD6.
XIAP inhibits (-) [inhibition, same complex, same reaction, shared input] CYCS.
XIAP inhibits (-) and is acted on by [activation, inhibition] CASP1, CASP10, CASP2, CASP8, GZMB.
XIAP inhibits and is inhibited by (-) [inhibition, same complex, same reaction, shared input] DIABLO.
XIAP is acted on by [activation, inhibition, same complex, shared input] APAF1, CASP9.
XIAP is acted on by [activation] SMAD7, STRAP, TGFBR1, TGFBR2.
XIAP is functionally linked, without direction, to [activation, inhibition, same complex, shared input] CASP3, CASP7.
XIAP is functionally linked, without direction, to [same complex, same reaction] BIRC3.
XIAP is functionally linked, without direction, to [same complex, shared input] BMP2, BMP4, BMPR1A, BMPR1B, BMPR2, HJV, RGMA, RGMB, SEPTIN4, TLE1, TLE2, TLE3, TLE4.
XIAP is functionally linked, without direction, to [same reaction] BIRC2.